SELENOS: pathway-derived functional interactions
Reactome functional interaction network. Organism: Homo sapiens.

- SELENOS acts on and is acted on by [catalysis, same complex, shared input] RPS27A, UBA52, UBB, UBC, UBE2J2.
- SELENOS is functionally linked, without direction, to [same complex, same reaction] HLA-B.
- SELENOS is functionally linked, without direction, to [same complex, shared input] HLA-A.
- SELENOS is functionally linked, without direction, to [same complex] DERL1, TMEM129, VCP.